# pyrimidine deoxyribonucleotides dephosphorylation (PWY-7206)

Organism: Pseudomonas aeruginosa PAO1
Source: PAMDB

## Proteins
Protein mazG (mazG, PA0935); Deoxyuridine 5'-triphosphate nucleotidohydrolase (dut, PA5321)

## Metabolites
5-hydroxy-CTP; 5-hydroxy-CMP; dUTP; dUMP; H2O; dCTP; H+; dCMP; diphosphate